Ras/Raf/mitogen-activated protein kinase pathway
Molecular biology of pancreatic cancer. Miroslav Zavoral, et al. World J Gastroenterol. 2011 Jun 28;17(24):2897-2908. PMC3129504, F2

Possible Homo sapiens genes, matched automatically to the figure's text: EGF, GRB2, BRAF, RALGDS, EGFR
